EC 2.8.2.22, aryl-sulfate sulfotransferase (SABIO-RK enzyme)
Other names: aryl-sulfate:phenol sulfotransferase; arylsulfate-phenol sulfotransferase; arylsulfotransferase; ASST; arylsulfate sulfotransferase; arylsulfate:phenol sulfotransferase
Class: Transferases > Transferring sulfur-containing groups > Sulfotransferases

Reactions measured:
- Phenol + Aryl sulfate <-> Phenol + Aryl sulfate
- Phenol + 4-Methylumbelliferone sulfate <-> Phenol sulfate + 4-Methylumbelliferone